Reaction: endo-stemarene = syn-CDP
Not balanced or not checked.
Compounds:
- endo-stemarene (MNXM511747; seedM:cpd28880)
- syn-CDP (MNXM683381; seedM:cpd28877)

The same reaction in each source database:
- ModelSEED: syn-CDP = endo-stemarene

Names: RXN4KF-11495.c

Source identifiers: ModelSEED rxn28850
MetaNetX MNXR178567
